Caption: Schematic representation showing the regulation of AR downstream genes by small-molecule modulators. a Androgens or SARMs bind to AR LBD and induce conformational changes that facilitate the recruitment of coactivators and activation of gene expression. b The binding of antagonists to LBD blocks the AR signaling pathway. c, d The binding of PROTAC molecules to AR LBD (c) or DBD (d) promotes proteasome-mediated degradation of AR and decreases the activity of AR signaling pathway.
Paper: Current strategies and progress for targeting the “undruggable” transcription factors. Jing-jing Zhuang, et al. Acta Pharmacol Sin. 2022 Oct;43(10):2474-2481. PMC9525275, F1
Pathway figure: Targeting the androgen receptor (AR) signaling pathway
